# XCR 1/2
Organism: Homo sapiens

Ligands in cell-cell communication lists:
chemokine (C motif) ligand 1 (XCL1): listed by Kirouac 2010
chemokine (C motif) ligand 2 (XCL2): listed by Kirouac 2010